Tryptophan metabolism in Corynebacterium striatum
Subsystem of iCstr1115FB23 (BioModels MODEL2304270002), a genome-scale metabolic model of Corynebacterium striatum. It holds 8 reactions and 12 genes.

1. Acetyl-CoA C-acetyltransferase (ACACT1r), EC 2.3.1.9
   2 Acetyl-CoA <=> Acetoacetyl-CoA + CoA  (default)
   Genes: I6I72_RS07995 [I6I72_07995] or I6I72_RS02460 [I6I72_02460] or I6I72_RS03815 [I6I72_03815]

2. 3-hydroxyacyl-CoA dehydrogenase (acetoacetyl-CoA) (HACD1), EC 1.1.1.35
   Acetoacetyl-CoA + H+ + NADH <=> (S)-3-Hydroxybutanoyl-CoA + NAD+  (default)
   Genes: I6I72_RS07985 [I6I72_07985] or I6I72_RS02425 [I6I72_02425]

3. 3-hydroxyacyl-CoA dehydratase (3-hydroxybutanoyl-CoA) (ECOAH1), EC 4.2.1.150, 4.2.1.17, 4.2.1.55
   (S)-3-Hydroxybutanoyl-CoA <=> Crotonoyl-CoA + H2O  (default)
   Genes: I6I72_RS08000 [I6I72_08000] or I6I72_RS02450 [I6I72_02450]

4. 3-hydroxyacyl-CoA dehydrogenase (acetoacetyl-CoA) (HACD1i), EC 1.1.1.35
   (S)-3-Hydroxybutanoyl-CoA + NAD+ => Acetoacetyl-CoA + H+ + NADH  (default)
   Genes: I6I72_RS07985 [I6I72_07985] or I6I72_RS02425 [I6I72_02425]

5. Indole 3 pyruvate decarboxylase (INDPYRD), EC 4.1.1.43, 4.1.1.74
   H+ + Indolepyruvate <=> CO2 + Indole 3 acetaldehyde  (default)
   Genes: I6I72_RS10730 [I6I72_10730] or I6I72_RS06460 [I6I72_06460]

6. Aldehyde dehydrogenase (indole-3-acetaldehyde, NAD) (ALDD20x), EC 1.2.1.3
   H2O + Indole 3 acetaldehyde + NAD+ => 2 H+ + Indole 3 acetate + NADH  (default)
   Genes: I6I72_RS07485 [I6I72_07485] or exaC [I6I72_08920]

7. L-Tryptophan decarboxy-lyase (LTDCL), EC 4.1.1.28
   H+ + L-Tryptophan => CO2 + Tryptamine cytosol  (default)

8. Tryptamine:oxygen oxidoreductase(deaminating)(flavin-containing) (TRYPTAOX), EC 1.4.3.21, 1.4.3.22, 1.4.3.4, 1.4.3.5, 1.4.3.6, 1.5.3.17
   H2O + O2 + Tryptamine cytosol => Hydrogen peroxide + Indole 3 acetaldehyde + Ammonium  (default)
   Genes: I6I72_RS03555 [I6I72_03555]